Reaction: 2-Deoxy-D-glucose + O2 = 2-Deoxy-3-keto-D-glucose + H2O2
Not balanced or not checked.
Compounds:
- 2-Deoxy-D-glucose (MNXM1364319; sabiorkM:1609), C6H12O5, charge 0, SMILES OC[C@H]1O[C@@H](O)C[C@@H](O)[C@@H]1O
- O2 (MNXM735438; chebi:15379), O2, charge 0, SMILES O=O
- 2-Deoxy-3-keto-D-glucose (MNXM165901; sabiorkM:22998)
- H2O2 (MNXM732620; chebi:16240), H2O2, charge 0, SMILES [H]OO[H]

The same reaction in each source database:
- SABIO-RK: O2 + 2-Deoxy-D-glucose = H2O2 + 2-Deoxy-3-keto-D-glucose

Names: pyranose oxidase
EC numbers: 1.1.3.10 (pyranose oxidase)
Source identifiers: SABIO-RK 7896
MetaNetX MNXR133534
